Decreased, extracellular serotonin leads to Increased, 5-HT3 (5-hydroxytryptamine)
Key event relationship 1435, AOP-Wiki
Upstream event: Decreased, extracellular serotonin
Downstream event: Increased, 5-HT3 (5-hydroxytryptamine)

Part of:
- Network of SSRIs (selective serotonin reuptake inhibitors) (AOP 214)